Selenocysteine
Mus musculus, Comparative Toxicogenomics Database, MeSH D017279

Interactions in context:
- N-TUTCA2 gene mutant form affects the metabolism of Selenocysteine (PMID 25187657)

Effects on cell and tissue processes:
- [N-TUTCA2 gene mutant form affects the metabolism of Selenocysteine] which results in decreased selenocysteine incorporation, in Colon (PMID 25187657)
